EC 6.3.1.2: glutamine synthetase (BRENDA) (part 15 of 15)
Reaction: ATP + L-glutamate + NH3 = ADP + phosphate + L-glutamine

Protein in Bacillus subtilis 168: glnA (P12425) (isozyme GSI-alpha) [Murray 2013]
Natural substrates and products in Bacillus subtilis 168: ATP + L-glutamate + NH3 -> ADP + phosphate + L-glutamine [Murray 2013]
Substrates and products in Bacillus subtilis 168: hydroxylamine + L-glutamine + ATP <=> L-gamma-glutamyl-hydroxamate + ammonium + ADP (gamma-glutamylhydroxamate synthetase activity) [Murray 2013]

Protein in Synechocystis sp. PCC 6803: glnA (P77961) [Pantoja-Uceda 2016]
Function in Synechocystis sp. PCC 6803: physiological function (ammonium is incorporated into carbon skeletons by the sequential action of glutamine synthetase (GS) and glutamate synthase (GOGAT) in cyanobacteria. The activity of Synechocystis sp. PCC 6803 GS type I enzyme is controlled by protein-protein interactions with two intrinsically disordered inactivating factors (IFs): the 65-residue (IF7) and the 149-residue one (IF17), NMR sequence analysis and structure study, overview. The electrostatic-determined binding does not follow a kinetic two-state model, the binding is not diffusion-limited) [Pantoja-Uceda 2016]
Names used in Synechocystis sp. PCC 6803: GS type I [Pantoja-Uceda 2016]

Protein in Mycobacterium tuberculosis ATCC 25618 / H37Rv: glnA1 (P9WN39) [Couturier 2015, Kosikowska 2016, Mowbray 2014]
Natural substrates and products in Mycobacterium tuberculosis ATCC 25618 / H37Rv: ATP + L-glutamate + NH3 <=> ADP + phosphate + L-glutamine [Couturier 2015]; ATP + L-glutamate + NH3 -> ADP + phosphate + L-glutamine [Mowbray 2014]

Protein in Bifidobacterium adolescentis: strain a [Hatanaka 1987b]
Substrates and products in Bifidobacterium adolescentis: ATP + L-Glu + NH4+ -> ADP + phosphate + L-Gln [Hatanaka 1987b]

Protein in Bifidobacterium bifidum B / Bifidobacterium pseudolongum B: B [Hatanaka 1987b]
Substrates and products in Bifidobacterium bifidum B / Bifidobacterium pseudolongum B: ATP + L-Glu + NH4+ -> ADP + phosphate + L-Gln [Hatanaka 1987b]

Protein in Bifidobacterium longum: subspecies animalis a, subspecies animalis b [Hatanaka 1987b]
Substrates and products in Bifidobacterium longum: ATP + L-Glu + NH4+ -> ADP + phosphate + L-Gln [Hatanaka 1987b]

Protein in Bifidobacterium longum subsp. infantis: subspecies infantis a, subspecies liberorum [Hatanaka 1987b]
Substrates and products in Bifidobacterium longum subsp. infantis: ATP + L-Glu + NH4+ -> ADP + phosphate + L-Gln [Hatanaka 1987b]

Protein in Bifidobacterium thermophilum / Bifidobacterium thermophilum B: studied in [Hatanaka 1987b]
Substrates and products in Bifidobacterium thermophilum / Bifidobacterium thermophilum B: ATP + L-Glu + NH4+ -> ADP + phosphate + L-Gln [Hatanaka 1987b]

Protein in Streptomyces griseus NRRL B-2682: studied in [Penyige 1994]
Substrates and products in Streptomyces griseus NRRL B-2682: ATP + L-Glu + NH4+ -> ADP + phosphate + L-Gln [Penyige 1994]

Protein in Skeletonema costatum CCMP 1332: isoform GS1 and GS2 [Robertson 1996]
Substrates and products in Skeletonema costatum CCMP 1332: ATP + L-Glu + NH4+ -> ADP + phosphate + L-Gln [Robertson 1996]

Protein in Butyrivibrio fibrisolvens: studied in [Goodman 1993]
Substrates and products in Butyrivibrio fibrisolvens: ATP + L-Glu + NH4+ -> ADP + phosphate + L-Gln [Goodman 1993]

Protein in Bacillus subtilis KN2: studied in [Kimura 1992]
Substrates and products in Bacillus subtilis KN2: ATP + L-Glu + NH4+ -> ADP + phosphate + L-Gln [Kimura 1992]

Protein in Frankia sp. CpI1: enzyme forms GSI and GSII [Rochefort 1990]
Substrates and products in Frankia sp. CpI1: ATP + L-Glu + NH4+ -> ADP + phosphate + L-Gln [Rochefort 1990]

Protein in Agaricus bisporus: studied in [Kersten 1997]
Substrates and products in Agaricus bisporus: ATP + L-Glu + NH4+ -> ADP + phosphate + L-Gln [Kersten 1997]

Protein in Colletotrichum gloeosporioides: studied in [Stephenson 1997]
Substrates and products in Colletotrichum gloeosporioides: ATP + L-Glu + NH4+ -> ADP + phosphate + L-Gln [Stephenson 1997]

Protein in Priestia megaterium: studied in [Reysset 1975]
Natural substrates and products in Priestia megaterium: glutamine synthetase is likely to play a regulatory role in the control of sporulation [Reysset 1975]

Protein in Mycobacterium tuberculosis variant bovis AF2122/97: glnA1 (P0A591), glnA2 (P64246) (glnA1 (P0A591): gene glnA1; glnA2 (P64246): gene glnA) [Hotter 2008]
Natural substrates and products in Mycobacterium tuberculosis variant bovis AF2122/97: ATP + L-glutamate + NH3 -> ADP + phosphate + L-glutamine [Hotter 2008]

Protein in Pyrococcus woesei: glnA (P36687) [Tiboni 1993]
Names used in Pyrococcus woesei: glutamine synthetase I [Tiboni 1993]

Protein in Haloferax mediterranei DSM 3757: glnA-3 (F2RM17) [Pedro-Roig 2013]
Substrates and products in Haloferax mediterranei DSM 3757: ATP + L-glutamate + NH3 -> ADP + phosphate + L-glutamine [Pedro-Roig 2013]

Protein in Methanosarcina mazei DSM 3647: glnA1 (Q8PY99) [Ehlers 2005]
Substrates and products in Methanosarcina mazei DSM 3647: ATP + L-glutamate + NH3 -> ADP + phosphate + L-glutamine [Ehlers 2005]

Protein in Leishmania donovani BPK282A1: E9B8P8 (MHOM/80/IN/Dd8) [Kumar 2017]
Natural substrates and products in Leishmania donovani BPK282A1: ATP + L-glutamate + NH3 <=> ADP + phosphate + L-glutamine [Kumar 2017]

Protein in Anabaena sp. PCC 7120: studied in [Galmozzi 2010]

Protein in Saccharolobus solfataricus P2: studied in [Sanangelantoni 1990]

Protein in Thermotoga maritima DSM 3109: glnA (P36205) [Sanangelantoni 1992]

References:
[Hatanaka 1987b] Hatanaka, M.; Tachiki, T.; Kumagai, H.; Tochikura, T. Distribution and some properties of glutamine synthetase and glutamate dehydrogenase in Bifidobacteria (1987), Agric. Biol. Chem., 51, 251-252.
[Penyige 1994] Penyige, A.; Kalmanczhelyi, A.; Sipos, A.; Ensign, J.C.; Barabas, G. Modification of glutamine synthetase in Streptomyces griseus by ADP-ribosylation and adenylylation (1994), Biochem. Biophys. Res. Commun., 204, 598-605.
[Robertson 1996] Robertson, D.L.; Alberte, R.S. Isolation and characterization of glutamine synthetase from the marine diatom Skeletonema costatum (1996), Plant Physiol., 111, 1169-1175.
[Goodman 1993] Goodman, H.J.; Woods, D.R. Cloning and nucleotide sequence of the Butyrivibrio fibrisolvens gene encoding a type III glutamine synthetase (1993), J. Gen. Microbiol., 139, 1487-1493.
[Kimura 1992] Kimura, K.; Sugano, S. Inactivation of Bacillus subtilis glutamine synthetase by metal-catalyzed oxidation (1992), J. Biochem., 112, 828-833.
[Rochefort 1990] Rochefort, D.A.; Benson, D.R. Molecular cloning, sequencing, and expression of the glutamine synthetase II (glnII) gene from the actinomycete root nodule symbiont Frankia sp. strain CpI1 (1990), J. Bacteriol., 172, 5335-5342.
[Kersten 1997] Kersten, M.A.; Muller, Y.; op den Camp, H.J.; Vogels, G.D.; van Griensven, L.J.; Visser, J.; Schaap, P.J. Molecular characterization of the glnA gene encoding glutamine synthetase from the edible mushroom Agaricus bisporus (1997), Mol. Gen. Genet., 256, 179-186.
[Stephenson 1997] Stephenson, S.A.; Green, J.R.; Manners, J.M.; Maclean, D.J. Cloning and characterisation of glutamine synthetase from Colletotrichum gloeosporioides and demonstration of elevated expression during pathogenesis on Stylosanthes guianensis (1997), Curr. Genet., 31, 447-454.
[Reysset 1975] Reysset, G.; Aubert, J.P. Relationship between sporulation and mutations impairing glutamine synthetase in Bacillus megaterium (1975), Biochem. Biophys. Res. Commun., 65, 1237-1241.
[Hotter 2008] Hotter, G.S.; Mouat, P.; Collins, D.M. Independent transcription of glutamine synthetase (glnA2) and glutamine synthetase adenylyltransferase (glnE) in Mycobacterium bovis and Mycobacterium tuberculosis (2008), Tuberculosis, 88, 382-389.
[Galmozzi 2010] Galmozzi, C.V.; Saelices, L.; Florencio, F.J.; Muro-Pastor, M.I. Posttranscriptional regulation of glutamine synthetase in the filamentous cyanobacterium Anabaena sp. PCC 7120: differential expression between vegetative cells and heterocysts (2010), J. Bacteriol., 192, 4701-4711.
[Tiboni 1993] Tiboni, O.; Cammarano, P.; Sanangelantoni, A.M. Cloning and sequencing of the gene encoding glutamine synthetase I from the archaeum Pyrococcus woesei: anomalous phylogenies inferred from analysis of archaeal and bacterial glutamine synthetase I sequences (1993), J. Bacteriol., 175, 2961-2969.
[Sanangelantoni 1990] Sanangelantoni, A.M.; Barbarini, D.; Di Pasquale, G.; Cammarano, P.; Tiboni, O. Cloning and nucleotide sequence of an archaebacterial glutamine synthetase gene: phylogenetic implications (1990), Mol. Gen. Genet., 221, 187-194.
[Pedro-Roig 2013] Pedro-Roig, L.; Camacho, M.; Bonete, M.J. Regulation of ammonium assimilation in Haloferax mediterranei: interaction between glutamine synthetase and two GlnK proteins (2013), Biochim. Biophys. Acta, 1834, 16-23.
[Murray 2013] Murray, D.S.; Chinnam, N.; Tonthat, N.K.; Whitfill, T.; Wray, L.V.; Fisher, S.H.; Schumacher, M.A. Structures of the Bacillus subtilis glutamine synthetase dodecamer reveal large intersubunit catalytic conformational changes linked to a unique feedback inhibition mechanism (2013), J. Biol. Chem., 288, 35801-35811.
[Ehlers 2005] Ehlers, C.; Weidenbach, K.; Veit, K.; Forchhammer, K.; Schmitz, R.A. Unique mechanistic features of post-translational regulation of glutamine synthetase activity in Methanosarcina mazei strain Gö1 in response to nitrogen availability (2005), Mol. Microbiol., 55, 1841-1854.
[Pantoja-Uceda 2016] Pantoja-Uceda, D.; Neira, J.L.; Saelices, L.; Robles-Rengel, R.; Florencio, F.J.; Muro-Pastor, M.I.; Santoro, J. Dissecting the binding between glutamine synthetase and its two natively unfolded protein inhibitors (2016), Biochemistry, 55, 3370-3382 .
[Couturier 2015] Couturier, C.; Silve, S.; Morales, R.; Pessegue, B.; Llopart, S.; Nair, A.; Bauer, A.; Scheiper, B.; Poeverlein, C.; Ganzhorn, A.; Lagrange, S.; Bacque, E. Nanomolar inhibitors of Mycobacterium tuberculosis glutamine synthetase 1 synthesis, biological evaluation and X-ray crystallographic studies (2015), Bioorg. Med. Chem. Lett., 25, 1455-1459 .
[Kosikowska 2016] Kosikowska, P.; Bochno, M.; Macegoniuk, K.; Forlani, G.; Kafarski, P.; Berlicki, L. Bisphosphonic acids as effective inhibitors of Mycobacterium tuberculosis glutamine synthetase (2016), J. Enzyme Inhib. Med. Chem., 31, 931-938 .
[Kumar 2017] Kumar, V.; Yadav, S.; Soumya, N.; Kumar, R.; Babu, N.K.; Singh, S. Biochemical and inhibition studies of glutamine synthetase from Leishmania donovani (2017), Microb. Pathog., 107, 164-174 .
[Mowbray 2014] Mowbray, S.; Kathiravan, M.; Pandey, A.; Odell, L. Inhibition of glutamine synthetase a potential drug target in Mycobacterium tuberculosis (2014), Molecules, 19, 13161-13176 .
[Sanangelantoni 1992] Sanangelantoni, A.; Forlani, G.; Ambroselli, F.; Cammarano, P.; Tiboni, O. The glnA gene of the extremely thermophilic eubacterium Thermotoga maritima Cloning, primary structure, and expression in Escherichia coli (1992), J. Gen. Microbiol., 138, 383-393 .